RBPJ: pathway-derived functional interactions
Reactome functional interaction network. Organism: Homo sapiens.

RBPJ acts on [activation, same complex, shared input] HDAC1, NCOR1, NCOR2.
RBPJ acts on [activation, same complex] CTBP1, KDM1A, RBBP8, SPEN.
RBPJ acts on and is inhibited (-) by [activation, inhibition, same complex, shared input] HES1, HES7.
RBPJ acts on and is inhibited (-) by [activation, inhibition] IKZF1, TWIST1.
RBPJ inhibits (-) [inhibition, same complex, same reaction, shared input] MAML1, MAML2.
RBPJ inhibits (-) and is acted on by [catalysis, inhibition, same complex, same reaction, shared input] NOTCH1.
RBPJ inhibits (-) and is acted on by [expression control, inhibition, same complex, same reaction, shared input] EP300.
RBPJ is acted on by [catalysis] DLL4, JAG1.
RBPJ is acted on by [expression control] CCNT2, CEBPB, FOS, GATA2, HDAC2, JUN, JUNB, JUND, MAX, MYC, SP1, SRF, TAL1, USF1.
RBPJ is functionally linked, without direction, to [same complex, same reaction, shared input] CREBBP, CTNNB1, KAT2B, LEF1, MAML3, MSGN1, NOTCH3, SNW1, STAT1, TBX6.
RBPJ is functionally linked, without direction, to [same complex, shared input] CCNC, CDK8, CREB1, HDAC10, HDAC3, HDAC5, HDAC7, HDAC9, HEY1, NOTCH2, NOTCH4, RUNX3, TBL1X, TBL1XR1.
RBPJ is functionally linked, without direction, to [same reaction] CCND1, E2F1, E2F3, ELF3, FGFR1, GATA3, TBXT, TFDP1, TFDP2, WNT3A.